Curated chemical-gene interactions, Comparative Toxicogenomics Database
Organism: Homo sapiens

Interactions in context:
- DRD2 affects the susceptibility to the compound (PMID 19523047)
- GABRA6 affects the susceptibility to the compound (PMID 19523047)
- GABRB2 affects the susceptibility to the compound (PMID 19523047)

Compound: Acamprosate (MeSH D000077443)
